Reaction: alpha-D-Xylose <-> D-Xylulose (SABIO-RK)
MetaNetX Reaction: MNXR134053

Bacillus coagulans: xylose isomerase (EC 5.3.1.5), A0A290GAT0. Source: Kinetic studies of Mg(2+)-, Co(2+)- and Mn(2+)-activated D-xylose isomerases (PMID 1831974).
  alpha-D-Xylose => D-Xylulose; cofactor Mg2+; rate law Michaelis-Menten; pH 7, 35 °C; kcat 1.29 ± 0.029 s^-1, kcat/Km(alpha-D-Xylose) 3862 M^-1 s^-1, Km(alpha-D-Xylose) 0.000334 ± 1.7e-05 M
  alpha-D-Xylose => D-Xylulose; cofactor Co2+; rate law Michaelis-Menten; pH 7, 35 °C; kcat 1.25 ± 0.025 s^-1, Km(alpha-D-Xylose) 0.00014 ± 7e-06 M, kcat/Km(alpha-D-Xylose) 8929 M^-1 s^-1
  alpha-D-Xylose => D-Xylulose; cofactor Mn2+; rate law Michaelis-Menten; pH 7, 35 °C; kcat/Km(alpha-D-Xylose) 1.111e+04 M^-1 s^-1, kcat 7 ± 0.14 s^-1, Km(alpha-D-Xylose) 0.00063 ± 3.2e-05 M
Lactobacillus brevis: xylose isomerase (EC 5.3.1.5), xylA (P29443). Source: Kinetic studies of Mg(2+)-, Co(2+)- and Mn(2+)-activated D-xylose isomerases (PMID 1831974).
  alpha-D-Xylose => D-Xylulose; cofactor Mg2+; rate law Michaelis-Menten; pH 6.5, 35 °C; kcat/Km(alpha-D-Xylose) 1332 M^-1 s^-1, kcat 0.273 ± 0.00546 s^-1, Km(alpha-D-Xylose) 0.000205 ± 1e-05 M
  alpha-D-Xylose => D-Xylulose; cofactor Co2+; rate law Michaelis-Menten; pH 6.5, 35 °C; Km(alpha-D-Xylose) 0.00026 ± 1.3e-05 M, kcat 0.73 ± 0.015 s^-1, kcat/Km(alpha-D-Xylose) 2808 M^-1 s^-1
  alpha-D-Xylose => D-Xylulose; cofactor Mn2+; rate law Michaelis-Menten; pH 6.5, 35 °C; kcat/Km(alpha-D-Xylose) 8888 M^-1 s^-1, Km(alpha-D-Xylose) 0.00081 ± 4.1e-05 M, kcat 7.2 ± 0.144 s^-1
Lactococcus lactis subsp. lactis: xylose isomerase (EC 5.3.1.5), xylA (Q9CFG7). Source: Kinetic studies of Mg(2+)-, Co(2+)- and Mn(2+)-activated D-xylose isomerases (PMID 1831974).
  alpha-D-Xylose => D-Xylulose; cofactor Mg2+; rate law Michaelis-Menten; pH 7.5, 35 °C; kcat 2.19 ± 0.044 s^-1, Km(alpha-D-Xylose) 0.0013 ± 6.5e-05 M, kcat/Km(alpha-D-Xylose) 1685 M^-1 s^-1
  alpha-D-Xylose => D-Xylulose; cofactor Co2+; rate law Michaelis-Menten; pH 7.5, 35 °C; kcat/Km(alpha-D-Xylose) 1893 M^-1 s^-1, Km(alpha-D-Xylose) 0.0014 ± 7e-05 M, kcat 2.65 ± 0.053 s^-1
  alpha-D-Xylose => D-Xylulose; cofactor Mn2+; rate law Michaelis-Menten; pH 7.5, 35 °C; kcat/Km(alpha-D-Xylose) 3684 M^-1 s^-1, kcat 7 ± 0.14 s^-1, Km(alpha-D-Xylose) 0.0019 ± 9.5e-05 M
Streptomyces sp.: xylose isomerase (EC 5.3.1.5). Source: Kinetic studies of Mg(2+)-, Co(2+)- and Mn(2+)-activated D-xylose isomerases (PMID 1831974).
  alpha-D-Xylose => D-Xylulose; cofactor Mg2+; rate law Michaelis-Menten; pH 8, 35 °C; kcat/Km(alpha-D-Xylose) 7636 M^-1 s^-1, kcat 8.4 ± 0.168 s^-1, Km(alpha-D-Xylose) 0.0011 ± 5.5e-05 M
  alpha-D-Xylose => D-Xylulose; cofactor Co2+; rate law Michaelis-Menten; pH 8, 35 °C; kcat 3.91 ± 0.078 s^-1, Km(alpha-D-Xylose) 0.0012 ± 6e-05 M, kcat/Km(alpha-D-Xylose) 3258 M^-1 s^-1
  alpha-D-Xylose => D-Xylulose; cofactor Mn2+; rate law Michaelis-Menten; pH 8, 35 °C; kcat/Km(alpha-D-Xylose) 1137 M^-1 s^-1, Km(alpha-D-Xylose) 0.0027 ± 0.000135 M, kcat 3.07 ± 0.061 s^-1
Streptomyces violaceoruber: xylose isomerase (EC 5.3.1.5), xylA (P14405). Source: Kinetic studies of Mg(2+)-, Co(2+)- and Mn(2+)-activated D-xylose isomerases (PMID 1831974).
  alpha-D-Xylose => D-Xylulose; cofactor Mg2+; rate law Michaelis-Menten; pH 8, 35 °C; Km(alpha-D-Xylose) 0.0012 ± 6e-05 M, kcat/Km(alpha-D-Xylose) 6833 M^-1 s^-1, kcat 8.2 ± 0.164 s^-1
  alpha-D-Xylose => D-Xylulose; cofactor Co2+; rate law Michaelis-Menten; pH 8, 35 °C; kcat/Km(alpha-D-Xylose) 3017 M^-1 s^-1, kcat 3.62 ± 0.072 s^-1, Km(alpha-D-Xylose) 0.0012 ± 6e-05 M
  alpha-D-Xylose => D-Xylulose; cofactor Mn2+; rate law Michaelis-Menten; pH 8, 35 °C; Km(alpha-D-Xylose) 0.0034 ± 0.00017 M, kcat/Km(alpha-D-Xylose) 703 M^-1 s^-1, kcat 2.39 ± 0.048 s^-1